ModelSEED biochemistry: reactions without an EC number (Primary Database) (part 98 of 108)

21104 reactions.

dTDP-3-acetamido-3,6-dideoxy-alpha-D-galactopyranose + alpha-L-Rha-(1->2)-alpha-L-Rha-(1->3)-beta-L-Rha-(1->4)-alpha-D-GlcNAc-PP-Und <=> H+ + dTDP + alpha-D-Fuc3NAc-(1->2)-alpha-L-Rha-(1->2)-alpha-L-Rha-(1->3)-beta-L-Rha-(1->4)-alpha-D-GlcNAc-PP-Und
  unnamed reaction, rxn58286; dG'0 -4.0 +/- 0.7 kcal/mol (eQuilibrator); MetaCyc RXN-22290
NADP + cholestanol <=> NADPH + H+ + Cholesterol
  unnamed reaction, rxn58287; MetaCyc RXN-22833
ATP + a holo-[MbtE peptidyl-carrier protein] + N6-[(2Z)-unsaturated long-chain fatty acyl]-N6-hydroxy-L-lysine <=> PPi + AMP
  unnamed reaction, rxn58288; MetaCyc RXN185E-12; not balanced as written (MI:C:-33/H:-60/N:-5/O:-11/P:-1/R:-3/S:-1|CI:-1)
GSH + H+ + Arsenate + Red-Glutaredoxins <=> H2O + Arsenite + a [glutaredoxin]-glutathione disulfide
  unnamed reaction, rxn58289; MetaCyc RXN-982
ATP + D-Glutamate + a holo-[D-glutamyl-carrier protein] <=> PPi + AMP + a D-glutamyl-[D-glutamyl-carrier protein]
  unnamed reaction, rxn58290; MetaCyc RXN-23282
ATP + L-Valine + a holo-[valyl-carrier protein] <=> PPi + AMP + a D-valyl-[valyl-carrier protein]
  unnamed reaction, rxn58291; MetaCyc RXN-22846
2 H2O + S-Adenosyl-L-methionine + Red-Thioredoxin + arsenic triglutathione <=> S-Adenosyl-homocysteine + 3 GSH + H+ + Methylarsonite + Ox-Thioredoxin
  unnamed reaction, rxn58292; MetaCyc RXN-22330
ATP + Glycine + a holo [ClbJ non-ribosomal peptide synthase] <=> PPi + AMP + H+
  unnamed reaction, rxn58293; MetaCyc RXN-21148; not balanced as written (MI:C:-16/H:-29/N:-4/O:-9/P:-1/R:-2/S:-1)
O2 + Germacrene A acid + Reduced flavin <=> 2 H2O + Flavin + 8-epi-inunolide
  unnamed reaction, rxn58294; MetaCyc RXN-20051
O2 + Dinoprostone + Reduced flavin <=> H2O + H+ + Flavin + 20-hydroxy prostaglandin E2
  unnamed reaction, rxn58295; MetaCyc RXN-23412
ATP + L-Proline + a holo-[CloN5 prolyl-carrier protein] <=> PPi + AMP
  unnamed reaction, rxn58296; MetaCyc RXN-23156; not balanced as written (MI:C:-19/H:-34/N:-4/O:-9/P:-1/R:-2/S:-1|CI:-1)
2 O2 + 4 H+ + Hexanoyl-ACP + 4 Reduced-ferredoxins <=> 4 H2O + 4 Oxidized-ferredoxins + 5-hexynoyl-ACPs
  unnamed reaction, rxn58297; MetaCyc RXN-16464; not balanced as written (MI:C:3/H:5/N:1/O:1/R:1|CI:2)
ATP + L-Alanine + a holo [ClbB polyketide synthase] <=> PPi + AMP
  unnamed reaction, rxn58298; MetaCyc RXN-21145; not balanced as written (MI:C:-17/H:-32/N:-4/O:-9/P:-1/R:-2/S:-1|CI:-1)
H2O + a [pre-mRNA] containing guanosine-adenosine pair <=> H+ + a 5'-hydroxy-guanosine-3'-[pre-mRNA] + a [pre-mRNA]-3'-adenosine-3'-phosphate
  unnamed reaction, rxn58299; MetaCyc RXN-20036
H2O + NAcMur-Peptide-NAcGlc-Undecaprenols <=> ditrans,octacis-undecaprenyldiphospho-N-acetyl-(N-acetylglucosaminyl)muramate + CPD-17583
  unnamed reaction, rxn58300; MetaCyc 3.4.24.32-RXN
ATP + L-Alanine + a holo-PCPII domain within [AprJ NRPS] <=> PPi + AMP + L-alanyl-[PCPII domain within AprJ NRPS]
  unnamed reaction, rxn58301; MetaCyc RXN-23091
L-Methionine + H+ + 5'-Deoxyadenosine + Acceptor + C-terminal glycyl-N-{5-[(4-hydroxyphenyl)methyl]-4,4-dimethyl-2-oxopyrrolidin-3-yl}acetamide residue <=> S-Adenosyl-L-methionine + Donor-H2 + a C-terminal [mycofactocin precursor peptide]-glycyl-L-valyl-decarboxylated L-tyrosine
  unnamed reaction, rxn58302; MetaCyc RXN-21241; not balanced as written (CPDFORMERROR)
H2O + Acetyl-CoA + MTAC + 2 Oxidized-ferredoxins <=> CoA + CO2 + H+ + Methylated-corrinoid-Fe-S-Proteins + 2 Reduced-ferredoxins
  unnamed reaction, rxn58303; MetaCyc RXN-22569; not balanced as written (MI:C:13/H:15/N:2/O:7/P:1)
ATP + L-Phenylalanine + a holo-[L-phenylalanyl-carrier protein] <=> PPi + AMP + a phenylalanyl-[L-phenylalanyl-carrier protein]
  unnamed reaction, rxn58304; MetaCyc RXN-21099
ATP + L-Cysteine + a holo PCP2 domain within [HctF NRPS] <=> PPi + AMP + an L-cysteinyl-[PCP2 domain within HctF NRPS]
  unnamed reaction, rxn58305; MetaCyc RXN-23065
H2O + a 5'-phospho-[polynucleotide] <=> Phosphate + a polynucleotide
  unnamed reaction, rxn58306; MetaCyc RXN-21861
ATP + L-Lysine + a holo-[MxcG non-ribosomal peptide synthase] <=> PPi + AMP
  unnamed reaction, rxn58307; MetaCyc RXN-23309; not balanced as written (MI:C:-20/H:-40/N:-5/O:-9/P:-1/R:-2/S:-1|CI:-2)
Charged-GLT-tRNAs + Protein-Serines <=> L-Glutamate + H+ + GLT-tRNAs + Thyroglobulin-aminoacrylates
  unnamed reaction, rxn58308; MetaCyc RXN-22989
ATP + L-Lysine + a holo-[L-lysyl-carrier protein] <=> PPi + AMP + an L-lysyl-[L-lysyl-carrier protein]
  unnamed reaction, rxn58309; MetaCyc RXN-22666
ACTN + Pyruvate-dehydrogenase-lipoate <=> Acetaldehyde + Pyruvate-dehydrogenase-acetylDHlipoyl
  unnamed reaction, rxn58310; MetaCyc RXN-22435
O2 + 3-Methylbutyraldehyde oxime + Reduced flavin <=> 2 H2O + H+ + Flavin + (S)-4-hydroxy-3-methylbutanenitrile
  unnamed reaction, rxn58311; MetaCyc RXN-20912
3 H2O2 + 2 3-Hydroxykynurenine => 6 H2O + uncyclized xanthommatin
  unnamed reaction, rxn58312; MetaCyc RXN-22274
ATP + N6-Hydroxy-L-lysine + a holo-[MbtF peptidyl-carrier domain] <=> PPi + AMP
  unnamed reaction, rxn58313; MetaCyc RXN185E-13; not balanced as written (MI:C:-20/H:-39/N:-5/O:-10/P:-1/R:-2/S:-1|CI:-1)
27 decaprenylphosphoryl-beta-D-arabinofuranose + (Araf)3(Galf)30-Rha-GlcNAc-P-P-C50 => 27 H+ + 27 Decaprenol phosphate + mycobacterial arabinogalactan containing linear arabinofuran
  unnamed reaction, rxn58314; MetaCyc RXN-11082; not balanced as written (MI:C:120/H:192/O:96)
ATP + L-Alanine + a [SulM alanyl-carrier protein domain] <=> PPi + AMP + an L-alanyl-[SulM alanyl-carrier protein domain]
  unnamed reaction, rxn58315; MetaCyc RXN-23283
H2O + Heparan-sulfate-L-iduronate <=> Acetate + H+ + HEPARIN-GLUCOSAMINE
  unnamed reaction, rxn58316; MetaCyc RXN-11557; not balanced as written (MI:C:-4/H:-1/O:-2|CI:3)
ATP + NADPH + H+ + 3-Methyl-2-oxobutanoate + a holo-[3-methyl-2-oxobutanoyl-carrier protein] <=> NADP + PPi + AMP + a (2R)-2-hydroxy-3-methylbutanoyl-[3-methyl-2-oxobutanoyl-carrier protein]
  unnamed reaction, rxn58317; MetaCyc RXN-22849
O2 + 2 H+ + epi-Isozizaene + 2 Reduced-ferredoxins <=> H2O + (5R)-Albaflavenol + 2 Oxidized-ferredoxins
  epi-isozizaene 5-monooxygenase, rxn58318; MetaCyc RXN-9351
ATP + 2-Butenoate + ACP <=> PPi + AMP
  unnamed reaction, rxn58319; MetaCyc RXN-22660; not balanced as written (MI:C:-15/H:-26/N:-2/O:-8/P:-1/R:-1/S:-1|CI:2)
H2O + S-Adenosyl-L-methionine + Red-Thioredoxin + roxarsone (III)-glutathione complex <=> S-Adenosyl-homocysteine + 2 GSH + H+ + Ox-Thioredoxin + methylroxarsone (III)
  unnamed reaction, rxn58320; MetaCyc RXN-22358
ATP + L-Cysteine + a holo [ClbJ non-ribosomal peptide synthase] <=> PPi + AMP
  unnamed reaction, rxn58321; MetaCyc RXN-21149; not balanced as written (MI:C:-17/H:-32/N:-4/O:-9/P:-1/R:-2/S:-2|CI:-1)
O2 + 2 H+ + 2 Reduced-ferredoxins + 14a-Hydroxymethylsteroids <=> 2 H2O + 2 Oxidized-ferredoxins + 14a-formylsteroids
  unnamed reaction, rxn58322; MetaCyc RXN-20134
O2 + Reduced flavin + 8beta-hydroxy germacrene A acid <=> 2 H2O + Eupatolide + Flavin
  unnamed reaction, rxn58323; MetaCyc RXN-20054
H2O + (15R)-hydroxyeicosapentaenoate => 2 GSH + (15R)-HPETE
  unnamed reaction, rxn58324; MetaCyc RXN-23395; not balanced as written (MI:C:-20/H:-30/N:-6/O:-12/S:-2|CI:2)
2 Cytochromes-C-Oxidized + 2-deoxy-beta-D-ribopyranose <=> 2 H+ + 2 Cytochromes-C-Reduced + 2-deoxy-ribono-1,5-lactone
  unnamed reaction, rxn58325; MetaCyc RXN-20661
ATP + L-Threonine + an [AntC non-ribosomal peptide synthase] <=> PPi + AMP + an L-threonyl-[AntC non-ribosomal peptide synthase]
  unnamed reaction, rxn58326; MetaCyc RXN-23199
ATP + L-Asparagine + a holo [ClbN polyketide synthase] <=> PPi + AMP
  unnamed reaction, rxn58327; MetaCyc RXN-21146; not balanced as written (MI:C:-18/H:-33/N:-5/O:-10/P:-1/R:-2/S:-1|CI:-1)
2 O2 + L-Leucine + 2 Reduced flavin <=> 3 H2O + CO2 + 2 H+ + 2 Flavin + 3-Methylbutyraldehyde oxime
  unnamed reaction, rxn58328; MetaCyc RXN-20853
L-Cysteine + Adenylated-ThiS-Proteins + Donor-H2 <=> AMP + L-Alanine + 2 H+ + Acceptor + a thiocarboxylated-[ThiS sulfur-carrier protein]
  unnamed reaction, rxn58329; MetaCyc RXN-20037; not balanced as written (CPDFORMERROR)
ATP + L-Isoleucine + a holo-PCP domain within [AprK NRPS] <=> PPi + AMP + L-isoleucinyl-[PCP domain within AprK NRPS]
  unnamed reaction, rxn58330; MetaCyc RXN-23093
ATP + L-Serine + a holo-[L-seryl-carrier protein ClbE] <=> PPi + AMP
  unnamed reaction, rxn58331; MetaCyc RXN-23365; not balanced as written (MI:C:-17/H:-32/N:-4/O:-10/P:-1/R:-2/S:-1|CI:-1)
ATP + L-Cysteine + a holo-[non-ribosomal peptide synthase AprH] <=> PPi + AMP + L-cysteinyl-[non-ribosomal peptide synthase AprH]
  unnamed reaction, rxn58332; MetaCyc RXN-23083
Cyclohexa-1,5-dienecarbonyl-CoA + ETF-Oxidized <=> Benzoyl-CoA + ETF-Reduced
  unnamed reaction, rxn58333; MetaCyc RXN-21842
ATP + ACP + a (3R)-3-isocyanyl-fatty acid <=> PPi + AMP
  unnamed reaction, rxn58334; MetaCyc RXN-22676; not balanced as written (MI:C:-15/H:-24/N:-3/O:-8/P:-1/R:-2/S:-1|CI:2)
2 O2 + 3 H+ + Decanoyl-ACP + 4 Reduced-ferredoxins <=> 4 H2O + 4 Oxidized-ferredoxins + a dec-9-ynoyl-[acyl-carrier protein]
  unnamed reaction, rxn58335; MetaCyc RXN-21398; not balanced as written (CI:1)
ATP + 4 NADPH + 2 S-Adenosyl-L-methionine + Glycine + 5 H+ + 4 a malonyl-[PedD acyl-carrier protein] + a holo [PedF polyketide synthase] + a 2-[(2R,5R,6R)-2-hydroxy-5,6-dimethyl-4-methylideneoxan-2-yl]acetyl-[PedI polyketide synthase] <=> H2O + 4 NADP + 4 CO2 + PPi + AMP + 2 S-Adenosyl-homocysteine + 4 a holo [PedD acyl-carrier protein] + a (3S)-3-hydroxy-4-[(4R,6S)-4-hydroxy-6-({2-[(2R,5R,6R)-2-hydroxy-5,6-dimethyl-4-methylideneoxan-2-yl]acetamido}methyl)-3,3-dimethyloxan-2-yl]butanoyl-[PedF polyketide synthase] + a holo [PedI polyketide synthase]
  unnamed reaction, rxn58336; MetaCyc RXN-20497
ETR-Quinones + a [disulfide-bond carrier protein] with reduced L-cysteine residues <=> ETR-Quinols + a [disulfide-bond carrier protein] carrying a disulfide bond
  unnamed reaction, rxn58337; MetaCyc RXN-19950
ATP + 2,3-Dihydroxybenzoate + a holo-[MxcF aryl-carrier protein] <=> PPi + AMP
  unnamed reaction, rxn58338; MetaCyc RXN-23311; not balanced as written (MI:C:-21/H:-30/N:-3/O:-11/P:-1/R:-2/S:-1)
Charged-GLT-tRNAs + Proteins-L-Threonines <=> L-Glutamate + H+ + GLT-tRNAs + a [protein]-dehydrobutyrine
  unnamed reaction, rxn58339; MetaCyc RXN-22993
ATP + 2,3-Ene acid + ACP <=> PPi + AMP
  unnamed reaction, rxn58340; MetaCyc RXN-22671; not balanced as written (MI:C:-14/H:-24/N:-2/O:-8/P:-1/R:-2/S:-1|CI:1)
2 S-Adenosyl-L-methionine + a 5'-(5'-triphosphoguanosine)-AACA-[mRNA] <=> 2 S-Adenosyl-homocysteine + H+ + a 5'-(N7-methyl'-(5'-triphosphoguanosine)-AACA-[mRNA]
  unnamed reaction, rxn58341; MetaCyc RXN-21823
2 L-1-PHOSPHATIDYL-ETHANOLAMINE + P. gingivalis (alpha-D-mannosyl)4-[allosaminyl]-phosphoglycerol-lipid A (penta-acylated) <=> 2 1,2-Diacyl-sn-glycerol + P. gingivalis uncapped core I-lipid A (penta-acylated)
  unnamed reaction, rxn58342; MetaCyc RXN-22258
ATP + L-2,3-Diaminopropionate + a [SulM alanyl-carrier protein domain] <=> PPi + AMP + a L-2,3-diaminopropanoyl-[SulM L-2,3-diaminopropanoate-carrier protein domain]
  unnamed reaction, rxn58343; MetaCyc RXN-23289
H2O + Se-Methylselenomethionine <=> NH3 + H+ + 2-Oxobutyrate + Dimethyl selenide
  unnamed reaction, rxn58344; MetaCyc RXN-11064
ATP + NADPH + Pyruvate + H+ + a holo-[pyruvoyl-carrier protein] <=> NADP + PPi + AMP + an S-lactoyl-[pyruvoyl-carrier protein]
  unnamed reaction, rxn58345; MetaCyc RXN-22853
L-Glutamine + D-glucosone => H2O + H+ + 4-carbamoyl-2-[(E)-[(3S,4R,5R)-3,4,5,6-tetrahydroxy-2-oxohexylidene]amino]butanoate
  unnamed reaction, rxn58346; MetaCyc RXN-22792
H2O + Glycine + a crotonyl-[acp] <=> 2 H+ + ACP + (R)-3-[(carboxylmethyl)amino]butanoate
  unnamed reaction, rxn58347; MetaCyc RXN-22663; not balanced as written (MI:C:-3/H:-3/N:-1/O:-1/R:-1|CI:-1)
H2O + S-Adenosyl-L-methionine + Red-Thioredoxin + HAPA (III)-glutathione complex <=> S-Adenosyl-homocysteine + 2 GSH + H+ + Ox-Thioredoxin + (3-amino-4-hydroxyphenyl)(methyl)arsinous acid
  unnamed reaction, rxn58348; MetaCyc RXN-22363
ATP + L-Cysteine + a holo [ClbK polyketide synthase] <=> PPi + AMP
  unnamed reaction, rxn58349; MetaCyc RXN-21150; not balanced as written (MI:C:-17/H:-32/N:-4/O:-9/P:-1/R:-2/S:-2|CI:-1)
O2 + 3-Methylbutyraldehyde oxime + Reduced flavin <=> 2 H2O + H+ + Flavin + (R)-2-hydroxy-3-methybutanenitrile
  unnamed reaction, rxn58350; MetaCyc RXN-20910
NAD-P-OR-NOP + a 3beta-hydroxy-4alpha-methylsteroid-4beta-carboxylate <=> CO2 + NADH-P-OR-NOP + a 4alpha-methyl-3-oxosteroid
  unnamed reaction, rxn58351; MetaCyc RXN-20109
ATP + Pyruvate + an [AntC non-ribosomal peptide synthase] <=> PPi + AMP + pyruvoyl-[AntC non-ribosomal peptide synthase]
  unnamed reaction, rxn58352; MetaCyc RXN-23201
ATP + L-Valine + a holo-[valyl-carrier protein] <=> PPi + AMP + an L-valyl-[valyl-carrier protein]
  unnamed reaction, rxn58353; MetaCyc RXN-22843
(4E)-2-methyl-6-methylidenenona-2,4-dienyl-quinolinone B => yaequinolone J1
  unnamed reaction, rxn58354; MetaCyc RXN-23359
ATP + S-Adenosyl-L-methionine + a holo [ClbH non-ribosomal peptide synthase] <=> PPi + AMP
  unnamed reaction, rxn58355; MetaCyc RXN-21147; not balanced as written (MI:C:-29/H:-48/N:-9/O:-12/P:-1/R:-2/S:-2|CI:-2)
an L-alanyl-[SulM alanyl-carrier protein domain] <=> a D-alanyl-[SulM alanyl-carrier protein domain]
  unnamed reaction, rxn58357; MetaCyc RXN-23291
a HypA hydrogenase accessory protein + Ni-[HypB hydrogenase accessory protein] <=> a HypB hydrogenase accessory protein
  unnamed reaction, rxn58358; MetaCyc RXN-22957; not balanced as written (CPDFORMERROR)
a 1,2-epoxyanthraniloyl-[AntG acyl-carrier protein] <=> H+ + 3-aminosalicyl-[AntG acyl-carrier protein]
  unnamed reaction, rxn58359; MetaCyc RXN-23197
8 ATP + 8 O2 + microcin B17 precursor peptide (McbA) <=> 8 ADP + 8 Phosphate + 8 H2O2 + 9 H+ + microcin B17 precursor peptide containing azole residues
  unnamed reaction, rxn58360; MetaCyc RXN-21200
S-Adenosyl-L-methionine + a 5'-(5'-triphosphoguanosine)-AmACA-[mRNA] <=> S-Adenosyl-homocysteine
  unnamed reaction, rxn58361; MetaCyc RXN-21822; not balanced as written (MI:C:-51/H:-61/N:-23/O:-38/P:-7/R:-1|CI:6)
VERY-LONG-CHAIN-FATTY-ACYL-COA + a phytosphingosine <=> CoA + H+ + a very-long-chain phytoceramide
  4-hydroxysphinganine N-acyltransferase, rxn58362; MetaCyc RXN3O-328
NADP + dehydrotomatidine <=> NADPH + H+ + tomatid-4-en-3-one
  unnamed reaction, rxn58363; dG'0 2.2 +/- 0.4 kcal/mol (eQuilibrator); MetaCyc RXN-20584
H2O + (2Z,4E)-2,8-dihydroxy-8-methyl-6-oxonona-2,4-dienoate => H+ + 3-hydroxy-3-methylbutanoate + (2Z)-2-hydroxypenta-2,4-dienoate
  unnamed reaction, rxn58365; dG'0 -12.3 +/- 0.6 kcal/mol (eQuilibrator); MetaCyc RXN-22234
(2E,4E)-1-(3,3-dimethyloxiran-2-yl)-3-methylhex-2,4-dien-6-yl-quinolinone B => aspoquinolone A
  unnamed reaction, rxn58368; MetaCyc RXN-23341
O2 + 2-Oxoglutarate + (1S)-1-[(2S)-2-amino-4-methylpentanamido]ethyl(methoxy)phosphinate => H2O + CO2 + Succinate + H+ + 1-[(2S)-2-amino-4-methylpentanamido]ethenyl(methoxy)phosphinate
  unnamed reaction, rxn58369; MetaCyc RXN-21178
2 NAD + 2 Reduced-ferredoxins + 5-METHYL-THF-GLU-N <=> 2 NADH + METHYLENE-THF-GLU-N + 2 Oxidized-ferredoxins
  unnamed reaction, rxn58370; MetaCyc RXN-21797
O2 + Reduced flavin + proatranorin II <=> 2 H2O + H+ + Flavin + proatranorin III
  unnamed reaction, rxn58371; MetaCyc RXN-22768
2 Acetyl-CoA + 5 H+ + 6 Malonyl-CoA => H2O + 8 CoA + 6 CO2 + Lecanoric acid
  unnamed reaction, rxn58372; MetaCyc RXN-22748
H2O + Linoleate <=> (12Z)-10-hydroxyoctadec-12-enoate
  unnamed reaction, rxn58373; dG'0 -1.8 +/- 0.5 kcal/mol (eQuilibrator); MetaCyc RXN-22219
S-Adenosyl-L-methionine + 4-O-demethylbarbatate <=> S-Adenosyl-homocysteine + proatranorin I
  unnamed reaction, rxn58374; MetaCyc RXN-22753
2 O2 + 4 H+ + epi-Isozizaene + 4 Reduced-ferredoxins <=> 3 H2O + Albaflavenone + 4 Oxidized-ferredoxins
  unnamed reaction, rxn58375; MetaCyc RXN-13194
H2O + Malonuric acid <=> NH3 + 1-carboxymalonamate
  unnamed reaction, rxn58376; MetaCyc RXN-20067
NADH + O2 + H+ + Naphthalene => H2O + NAD + 1-Naphthol
  unnamed reaction, rxn58379; MetaCyc RXN-23322
S-Adenosyl-L-methionine + BCCP-monomers <=> S-Adenosyl-homocysteine + H+ + CPD-8581
  unnamed reaction, rxn58380; MetaCyc RXN-20598, RXN-20599, RXN-20600, RXN-20601, RXN-20602, RXN-20603
2 S-Adenosyl-L-methionine + BCCP-monomers <=> 2 S-Adenosyl-homocysteine + 2 H+ + Protein N6,N6-dimethyl-L-lysine
  unnamed reaction, rxn58382; MetaCyc RXN-20652, RXN-21594, RXN-21595, RXN-21596
2 beta-D-GlcA-(1->4)-beta-D-GlcA-(1->3)-alpha-D-GalNAc-(1->6)-alpha-D-GalNAc-diphospho-ditrans,octacis-undecaprenol <=> H+ + Bactoprenyl diphosphate + CPD-19352
  unnamed reaction, rxn58383; MetaCyc RXN-18063; not balanced as written (MI:H:-1/R:1)
O2 + H+ + 2 FERROCYTOCHROME-B5 + (3beta,9beta)-4alpha-demethyl-4alpha-formyl-9,19-cyclolanost-3-ol <=> H2O + 2 FERRICYTOCHROME-B5 + (3beta,9beta)-4alpha-demethyl-4alpha-carboxy-9,19-cyclolanost-3-ol
  unnamed reaction, rxn58384; MetaCyc RXN-21161
GDP-beta-L-fucose + beta-D-Gal-(1->4)-[alpha-L-Fuc-(1->3)]-beta-D-GlcNAc-(1->3)-{beta-D-Gal-(1->4)-[alpha-L-Fuc-(1->3)]-alpha-D-GlcNAc-(1->2)}2-[alpha-D,D-Hep-(1->3)]3-alpha-D-Glu-(1->3)-[alpha-D-Glu-(1->6)]3-alpha-D,D-Hep-(1->3)-beta-L-Fuc-(1->3)-alpha-D-GlcNAc-diphospho-ditrans,octacis-undecaprenol <=> GDP + H+ + Helicobacter pylori O-antigen
  unnamed reaction, rxn58388; dG'0 -2.1 +/- 0.6 kcal/mol (eQuilibrator); MetaCyc RXN2DNV-35
S-Adenosyl-L-methionine + 24-Methylene lophenol <=> S-Adenosyl-homocysteine + H+ + (24E)-24-ethylidenelophenol
  unnamed reaction, rxn58389; MetaCyc RXN-22199
NADH + 2 H+ + 6,8-dihydroxypurine => H2O + NAD + HYXN
  unnamed reaction, rxn58390; MetaCyc RXN-8751
H2O + Geranylgeranyl diphosphate <=> PPi + hydropyrenol
  unnamed reaction, rxn58392; MetaCyc RXN-20047
PPi + 3-hydroxyanthranilate adenylate => ATP + H+ + 3-Hydroxyanthranilate
  unnamed reaction, rxn58394; MetaCyc RXN-23294
3 O2 + 3 Reduced flavin + 4alpha, 14alpha-dimethyl ergosta-8,25(27)-dienol <=> 4 H2O + Formate + 4 H+ + 3 Flavin + 4alpha-methyl ergosta-8,14,25(27)-trienol
  unnamed reaction, rxn58395; MetaCyc RXN-20445
2 O2 + 3-Dehydro-6-deoxoteasterone + 2 Reduced flavin <=> 3 H2O + 2 H+ + 2 Flavin + 3-Dehydroteasterone
  unnamed reaction, rxn58397; MetaCyc RXN-22830
Propionyl-CoA + platensicyl-CoA <=> CoA + 3-oxo-homoplatensic-CoA
  unnamed reaction, rxn58399; MetaCyc RXN-21761
UDP-glucose + [alpha-D-Glu-(1->6)]2-alpha-D,D-Hep-(1->3)-beta-L-Fuc-(1->3)-alpha-D-GlcNAc-diphospho-ditrans,octacis-undecaprenol <=> UDP + H+ + [alpha-D-Glu-(1->6)]3-alpha-D,D-Hep-(1->3)-beta-L-Fuc-(1->3)-alpha-D-GlcNAc-diphospho-ditrans,octacis-undecaprenol
  unnamed reaction, rxn58401; dG'0 -3.0 +/- 0.6 kcal/mol (eQuilibrator); MetaCyc RXN2DNV-20
ATP + L-Glutamate + Protein-alpha-L-Glutamates <=> ADP + Phosphate + H+ + a [beta-tubulin]-(gamma-(poly-alpha-L-glutamyl)-L-glutamyl)-L-glutamate
  unnamed reaction, rxn58402; MetaCyc RXN-20879; not balanced as written (MI:C:10/H:12/N:2/O:6/R:1|CI:-1)
H2O + O2 + fructoseglycine => H2O2 + Glycine + D-glucosone
  unnamed reaction, rxn58404; MetaCyc RXN-22781
2 beta-D-Glc-(1->6)-[beta-D-GlcA-(1->4)]-alpha-D-Gal-(1->6)-alpha-D-Man-(1->2)-alpha-D-Man-(1->3)-alpha-D-GalNAc-PP-Und <=> H+ + Bactoprenyl diphosphate + Escherichia coli serotype O:169 O antigen
  unnamed reaction, rxn58405; MetaCyc RXN-22178; not balanced as written (MI:C:38/H:59/N:1/O:31/R:1|CI:-1)
H+ + 2 Fe+2 + NAD-P-OR-NOP + 2 Siderophore <=> 2 Cytochromes-CL-Red + NADH-P-OR-NOP
  unnamed reaction, rxn58407; MetaCyc RXN-20766; not balanced as written (CI:-2)
H2O + 2 H+ + ferric 2,3-dihydroxybenzoylserine <=> 2,3-Dihydroxy-N-benzoyl-L-serine + iron(III)-[(2,3-dihydroxybenzoylserine)2] complex
  unnamed reaction, rxn58408; MetaCyc RXN-20023
O2 + 2-Oxoglutarate + 5-Methylcytosine-DNA <=> CO2 + Succinate + DNA-Hydroxymethyl-cytosines
  unnamed reaction, rxn58410; MetaCyc RXN-23268
H2O + an N-acyl-1-lysophosphatidylethanolamine <=> Fatty-Acids + N-acyl-sn-glycero-3-phosphoethanolamine
  unnamed reaction, rxn58411; MetaCyc RXN-20562
H2O + 2 Acceptor + ferroheme o <=> ferroheme a + 2 Donor-H2
  unnamed reaction, rxn58412; MetaCyc RXN-18399; not balanced as written (CPDFORMERROR)
H2O + Ochratoxin A <=> L-Phenylalanine + ochratoxin alpha
  unnamed reaction, rxn58414; MetaCyc RXN-21094
NAD + (7S,11S,16S)-7-hydroxy-ent-kauran-11,16-epoxy-19-oate <=> NADH + H+ + (11S,16S)-7-oxo-ent-kauran-11,16-epoxy-19-oate
  unnamed reaction, rxn58415; MetaCyc RXN-21742
UDP-glucosamine + beta-Glc-(1->4)-Kdo-(2->4)-[beta-GlcN-(1->3)-alpha-Man-(1->5)]-Kdo-(2->6)-[lipid A] (Brucella) <=> UDP + H+ + beta-Glc-(1->4)-Kdo-(2->4)-[beta-GlcN-(1->4)-beta-GlcN-(1->3)-alpha-Man-(1->5)]-Kdo-(2->6)-[lipid A] (Brucella)
  unnamed reaction, rxn58417; dG'0 0.6 +/- 0.5 kcal/mol (eQuilibrator); MetaCyc RXN2B4Q-62
O2 + Nicotine + Reduced flavin <=> H2O + Formaldehyde + H+ + Nornicotine + Flavin
  unnamed reaction, rxn58419; MetaCyc RXN-8248
Glycine + UDP-3-acetamido-2-amino-2,3-dideoxy-alpha-D-glucuronate <=> H2O + UDP-3-acetamido-2-(glycyl)amino-2,3-dideoxy-alpha-D-glucuronate
  unnamed reaction, rxn58421; dG'0 2.6 +/- 0.6 kcal/mol (eQuilibrator); MetaCyc RXN-22156
2 O2 + 2 2-Oxoglutarate + Protein-N-Nprime-omega-dimethyl-arginine <=> 2 CO2 + 2 Succinate + 2 Formaldehyde + Protein-L-Arginines
  unnamed reaction, rxn58423; MetaCyc RXN-20595
GDP-mannose + {[alpha-D-Man-(1->2)]-alpha-D-Man-(1->6)}60-(Man9GlcNAc2-[protein] <=> GDP + H+
  unnamed reaction, rxn58424; MetaCyc RXN-22690; not balanced as written (MI:C:-236/H:-392/N:-4/O:-192/R:-3|CI:-1)
Linear-Malto-Oligosaccharides <=> a linear isomalto/malto-polysaccharide
  unnamed reaction, rxn58426; MetaCyc RXN-23247; not balanced as written (MI:C:6/H:10/O:5)
H2O + an N-arachidonoyl-phosphatidylethanolamine <=> Fatty-Acids + an N-arachidonoyl-2-lysophosphatidylethanolamine
  unnamed reaction, rxn58427; MetaCyc RXN-20546
H2O + Acetyl-CoA + DMSP <=> Acetate + H+ + Methyl sulfide + 3-Hydroxypropanoyl-CoA
  unnamed reaction, rxn58429; MetaCyc RXN-9760
H2O + O2 + Indoleacetaldehyde => H2O2 + 3-Indoleglycolaldehyde
  unnamed reaction, rxn58430; MetaCyc RXN-5422
H2O + S-Adenosyl-L-methionine + Red-Thioredoxin + monomethylarsino-diglutathione <=> S-Adenosyl-homocysteine + 2 GSH + H+ + DMAIII + Ox-Thioredoxin
  unnamed reaction, rxn58431; MetaCyc RXN-22403
ditrans,octacis-undecaprenyldiphospho-N-acetyl-(N-acetylglucosaminyl)muramate => Acetate + ditrans,octacis-undecaprenyldiphospho-(N-acetylglucosaminyl)muramic delta-lactam
  unnamed reaction, rxn58432; MetaCyc RXN-21073
a [2-Cys peroxiredoxin] with hydroxylated L-cysteine <=> H2O + a [2-Cys peroxiredoxin] with a disulfide bond
  unnamed reaction, rxn58433; MetaCyc RXN-19954
3 O2 + 5 H+ + Lophenol + 6 FERROCYTOCHROME-B5 <=> 4 H2O + 3beta-Hydroxy-5alpha-cholest-7-ene-4alpha-carboxylate + 6 FERRICYTOCHROME-B5
  unnamed reaction, rxn58434; MetaCyc RXN-20440
Strictosidine aglycone => H2O + H+ + Cathenamine
  unnamed reaction, rxn58435; MetaCyc RXN-8223
2 O2 + 2 2-Oxoglutarate + (3S)-3-benzyl-4-methyl-3,4-dihydro-1H-1,4-benzodiazepine-2,5-dione => H2O + 2 CO2 + 2 Succinate + (-)-cyclopenin
  unnamed reaction, rxn58437; MetaCyc RXN-23372
2 alpha-D-Col-(1->3)-[alpha-D-Col-(1->6)-]-alpha-D-Glc-(1->4)-alpha-D-Gal-(1->3)-alpha-D-GlcNAc-PP-Und <=> H+ + Bactoprenyl diphosphate + Escherichia coli serotype O:111/Salmonella enterica serotype O:35 O antigen
  unnamed reaction, rxn58438; MetaCyc RXN-22136; not balanced as written (MI:C:32/H:52/N:1/O:21/R:1)
H2O + O2 + fructoselysine => H2O2 + H+ + Allysine + (1-deoxy-D-fructos-1-yl)amine
  unnamed reaction, rxn58439; MetaCyc RXN-22794
H2O + [NiFe]-hydrogenase large subunit with unformed NiFe(CO)(CN)2 cofactor <=> OLIGOPEPTIDES + holo-[NiFe]-hydrogenase large subunit
  unnamed reaction, rxn58441; MetaCyc RXN-22655; not balanced as written (CPDFORMERROR)
H2O + UDP-2-N-[(3R)-3-hydroxytetradecanoyl]-3-O-[(3R)-3-hydroxydodecanoyl]-alpha-D-glucosamine => 2 H+ + UMP + lipid X (Vibrio cholerae serogroup O1 El Tor)
  unnamed reaction, rxn58442; MetaCyc RXN-23220
ATP + a 1-acyl-2-arachidonoyl-phosphatidylinositol 4-phosphate <=> ADP + H+ + a 1-acyl-2-arachidonoyl-sn-glycero-3-phospho-D-myo-inositol 4,5-bisphosphate
  unnamed reaction, rxn58443; MetaCyc RXN-20527
H2O + 2 S-Adenosyl-L-methionine + 2 Red-Thioredoxin + arsenic triglutathione <=> 2 S-Adenosyl-homocysteine + 3 GSH + 2 H+ + DMAIII + 2 Ox-Thioredoxin
  unnamed reaction, rxn58444; MetaCyc 2.1.1.137-RXN
UDP-D-galactopyranose + a rhamnogalacturonan I backbone <=> UDP + H+ + a beta-D-galactosyl-(1->4)-[rhamnogalacturonan backbone]
  unnamed reaction, rxn58445; MetaCyc RXN-21050
2 NADPH + 2 O2 + 2 H+ + Divinyl chlorophyllide a <=> 3 H2O + 2 NADP + chlorophyllide b2
  unnamed reaction, rxn58446; MetaCyc RXN-21287
H+ + anthra[2,3-b]furo[3,2-d]furan-5,10-dione, 3a,12a-dihydro-4,6,8-trihydroxy-, (3aS-cis)- + Donor-H2 <=> Acceptor + (4S,8R)-2,13,16,20-tetrahydroxy-7,9-dioxapentacyclo[10.8.0.0(3,10).0(4,8).0(14,19)]icosa-1(12),2,5,10,13,16,19-heptaen-18-one
  unnamed reaction, rxn58447; MetaCyc RXN-21578; not balanced as written (CPDFORMERROR)
2 O2 + 2 2-Oxoglutarate + (R)-3-[(carboxylmethyl)amino]butanoate => 2 H2O + 3 CO2 + 2 Succinate + (3R)-3-isocyanylbutanoate
  unnamed reaction, rxn58448; MetaCyc RXN-22657
dTDP-rhamnose + Cytochrome-c-arginines <=> H+ + dTDP + an [elongation factor P]-N-(beta-L-rhamnosyl)-L-arginine
  unnamed reaction, rxn58449; MetaCyc RXN1G01-67
H2O2 + 2 H+ + Vindoline + Catharanthine => 2 H2O + alpha-3',4'-anhydrovinblastine radical
  unnamed reaction, rxn58450; MetaCyc RXN-8201; not balanced as written (MI:+:2/H:-1|CI:-1)
15alpha-stemmadenine intermediate I <=> dehydropreakuammicine
  unnamed reaction, rxn58452; MetaCyc RXN-22113
Acetyl-CoA + ACYL-COA <=> CoA + 3-Oxoacyl-CoA
  unnamed reaction, rxn58454; MetaCyc RXN-20153
Thymine + Deoxyinosine <=> Thymidine + HYXN
  unnamed reaction, rxn58456; MetaCyc RXN-22630
Proteins-L-Threonines + S-ubiquitinyl-UAP-E1-L-cysteine <=> L-Cysteine-Desulfurases + a [protein]-3-O-ubiquitinyl-L-threonine
  unnamed reaction, rxn58457; MetaCyc RXN-19964
Phycite + NAD-P-OR-NOP <=> H+ + D-Erythrose + NADH-P-OR-NOP
  unnamed reaction, rxn58458; MetaCyc RXN-23191
CDPcholine + a 1-arachidonoyl-2-acyl-sn-glycerol <=> CMP + H+ + a 1-arachidonoyl-2-acyl-sn-glycero-3-phosphocholine
  unnamed reaction, rxn58459; MetaCyc RXN-20511
H2O + N-acetyl-beta-D-glucosamine(anhydrous)-N-acetylmuramate => N-Acetyl-D-glucosamine + 1,6-Anhydro-N-acetyl-beta-muramate
  unnamed reaction, rxn58462; dG'0 -3.7 +/- 0.6 kcal/mol (eQuilibrator); MetaCyc RXN0-5226
2 H2O + S-arsorososulfanethiol-[arsenate reductase] <=> Arsenite + L-Cysteine-Desulfurases
  unnamed reaction, rxn58463; MetaCyc RXN-21027
O2 + laccaic acid anthrone => H2O + flavokermesate
  unnamed reaction, rxn58464; MetaCyc RXN-21543
S-Adenosyl-L-methionine + N-demethyllincomycin-S-cysteine conjugate <=> S-Adenosyl-homocysteine + H+ + lincomycin-S-cysteine conjugate
  licomycin methyltransferase, rxn58465; MetaCyc RXN-12852
O2 + H+ + Cl- + FADH2 + pyrrolomycin C => 2 H2O + FAD + pyrrolomycin D
  unnamed reaction, rxn58468; MetaCyc RXN-22092
O2 + Reduced flavin + 5-benzyl-4-hydroxy-3-[(2R,6E,8E)-2-methyldeca-6,8-dienoyl]-1,5-dihydropyrrol-2-one <=> 2 H2O + H+ + Flavin + 4-hydroxy-3-[(2R,6E,8E)-2-methyldeca-6,8-dienoyl]-5-phenyl-1H-pyridin-2-one
  unnamed reaction, rxn58470; MetaCyc RXN-23171
3 H+ + 3 Malonyl-CoA + Cinnamoyl-CoA + a chalcone synthase <=> 4 CoA + 3 CO2 + (8E)-3,5,7-trioxo-9-phenylnon-8-enoyl-[chalcome synthase]
  unnamed reaction, rxn58473; MetaCyc RXN-20996
Porphobilinogen + a holo-[hydroxymethylbilane synthase] <=> NH3 + a holo [hydroxymethylbilane synthase] ES intermediate
  unnamed reaction, rxn58474; MetaCyc RXN-21526
H2 + 2 Acceptor <=> 2 RH
  unnamed reaction, rxn58475; MetaCyc RXN-22654; not balanced as written (CPDFORMERROR)
2 GSH + Alkyl-Hydro-Peroxides <=> H2O + Alcohols
  unnamed reaction, rxn58476; MetaCyc RXN-20693; not balanced as written (MI:C:-20/H:-30/N:-6/O:-12/S:-2|CI:2)
UDP-D-galactopyranose + alpha-Neu5Ac-(2->3)-beta-D-Gal-(1->3)-alpha-D-GalNAc-PP-Und <=> UDP + H+ + alpha-D-Gal-(1->4)-alpha-Neu5Ac-(2->3)-beta-D-galactosyl-(1->3)-N-acetyl-alpha-D-galactosaminyl-PP-Und
  unnamed reaction, rxn58479; dG'0 -1.5 +/- 0.5 kcal/mol (eQuilibrator); MetaCyc RXN-22073
2 O2 + 2 2-Oxoglutarate + Rubisco-trimethylated-lysine <=> 2 CO2 + 2 Succinate + 2 Formaldehyde + CPD-8581
  unnamed reaction, rxn58481; MetaCyc RXN-20640, RXN-20642, RXN-20643
H2O + DFA IV <=> Inulobiose
  unnamed reaction, rxn58482; MetaCyc RXN-22586
H2O + Acetyl-CoA + H4MPT + 2 Oxidized-ferredoxins <=> CoA + CO2 + 2 H+ + 2 Reduced-ferredoxins
  unnamed reaction, rxn58484; MetaCyc RXN-22566; not balanced as written (MI:C:-31/H:-44/N:-6/O:-16/P:-1|CI:3)
H2O + ATP + L-Glutamine + GlcNAc-(1->4)-MurNAc(oyl-L-Ala-gamma-D-Glu-L-Lys-D-Ala-D-Ala)-diphosphoundecaprenol <=> ADP + Phosphate + L-Glutamate + H+ + GlcNAc-(1->4)-MurNAc(oyl-L-Ala-gamma-D-iGln-L-Lys-D-Ala-D-Ala)-diphosphoundecaprenol
  unnamed reaction, rxn58486; dG'0 -5.5 +/- 0.6 kcal/mol (eQuilibrator); MetaCyc RXN-20088
L-Glutamate + ADP-6''-oxo-D-glycero-alpha-D-galacto-heptose <=> 2-Oxoglutarate + ADP-6''-amino-6''-deoxy-D-glycero-alpha-D-galacto-heptose
  unnamed reaction, rxn58488; dG'0 3.2 +/- 0.5 kcal/mol (eQuilibrator); MetaCyc RXN-23149
Cyclohexane-1-carboxyl-CoA + de(cyclohexane-1-carbonyl)-thiazinotrienomycin E => CoA + H+ + thiazinotrienomycin E
  unnamed reaction, rxn58489; MetaCyc RXN-20427
H2O + 3-Oxo-Delta-1-Steroids + Acceptor <=> Donor-H2 + a steroid 1,3-dione
  unnamed reaction, rxn58491; MetaCyc RXN-21497; not balanced as written (CPDFORMERROR)
Cerberigenin + UDP-alpha-D-digitoxose <=> UDP + H+ + evatromonoside
  unnamed reaction, rxn58493; dG'0 -2.1 +/- 0.5 kcal/mol (eQuilibrator); MetaCyc RXN-20976
3 O2 + 5 H+ + 24(25)-dihydrocycloartenol + 6 FERROCYTOCHROME-B5 <=> 4 H2O + 6 FERRICYTOCHROME-B5 + (3beta,9beta)-4alpha-demethyl-4alpha-carboxy-9,19-cyclolanost-3-ol
  unnamed reaction, rxn58494; MetaCyc RXN-20433
[(2R)-2-aminopropan-3-yl]-amino-PLP => H+ + [(2R)-3-(aminooxy)-propan-2-yl]-amino-PLP
  unnamed reaction, rxn58498; MetaCyc RXN-22549
dTDP-rhamnose + Orientin <=> H+ + dTDP + Isoorientin 2''-O-rhamnoside
  unnamed reaction, rxn58501; dG'0 -3.9 +/- 0.7 kcal/mol (eQuilibrator); MetaCyc RXN-9082
6-N-(4'-amino-L-glycero-beta-D-manno-heptosyl)-adenine <=> SEP-327
  unnamed reaction, rxn58502; dG'0 0.0 +/- 0.0 kcal/mol (eQuilibrator); MetaCyc RXN-23133
H+ + 4alpha-carboxy-ergosta-8,25(27)-dienol => CO2 + ergosta-8,25(27)-dienol
  unnamed reaction, rxn58503; MetaCyc RXN-20412
Alkyl-Hydro-Peroxides + Dihydro-Lipoyl-Proteins <=> H2O + Alcohols + Lipoyl-Protein-N6-lipoyllysine
  unnamed reaction, rxn58505; MetaCyc RXN-20690
H2O + 1-amino-2-phosphorylethylphosphonate => Phosphate + NH3 + H+ + hydrogen acetylphosphonate
  unnamed reaction, rxn58508; MetaCyc RXN-21176
O2 + Eicosapentaenoic acid + Reduced flavin <=> H2O + H+ + Flavin + (17S,18R)-epoxy-(5Z,8Z,11Z,14Z)-eicosatetraenoate
  unnamed reaction, rxn58509; MetaCyc RXN66-666
2 UDP-N-acetyl-D-mannosamine + beta-D-ManNAc-(1->3)-beta-D-ManNAc-(1->4)-beta-D-ManNAc-(1->4)-alpha-D-GlcNAc-PP-Und <=> 2 UDP + 2 H+ + [beta-D-ManNAc-(1->3)-beta-D-ManNAc-(1->4)]nbeta-D-ManNAc-(1->3)-beta-D-ManNAc-(1->4)-beta-D-ManNAc-(1->4)-alpha-D-GlcNAc-PP-Und
  unnamed reaction, rxn58511; MetaCyc RXN-22042; not balanced as written (MI:C:1/H:3/R:1)
leinamycin biosynthesis intermediate 5 <=> H+ + Polyketide-ACP-Proteins + leinamycin E
  unnamed reaction, rxn58513; MetaCyc RXN-22916
H2O + Acceptor + 5alpha-androst-1-ene-3,17-dione <=> Donor-H2 + 5alpha-androstan-1,3,17-trione
  unnamed reaction, rxn58514; MetaCyc RXN-21494; not balanced as written (CPDFORMERROR)
2 S-Adenosyl-L-methionine + Menaquinones + Reduced-flavodoxins <=> S-Adenosyl-homocysteine + L-Methionine + 5'-Deoxyadenosine + Oxidized-flavodoxins + a 7-methylmenaquinone
  unnamed reaction, rxn58515; MetaCyc RXN-23116; not balanced as written (CI:-2)
Deoxy-Ribonucleoside-Triphosphates <=> 2 Phosphate
  unnamed reaction, rxn58518; MetaCyc RXN-20927; not balanced as written (MI:C:-5/H:-7/O:-4/P:-1/R:-1|CI:-1)
Proteins-L-Threonines + S-ubiquitinyl-UCP-E2-L-cysteine <=> L-Cysteine-Desulfurases + a [protein]-3-O-ubiquitinyl-L-threonine
  unnamed reaction, rxn58519; MetaCyc RXN-19962
H2O + 5alpha-androstan-1,3,17-trione => 1,17-dioxo-2,3-seco-androstan-3-oate
  unnamed reaction, rxn58522; MetaCyc RXN-21466
H2O + 2-hydroxy-6-oxohepta-2,4-dienoate => Acetate + H+ + (2Z)-2-hydroxypenta-2,4-dienoate
  unnamed reaction, rxn58523; dG'0 -13.9 +/- 0.5 kcal/mol (eQuilibrator); MetaCyc 2-OH-6-OXOHEPTA-2-4-DIENOATE-HYDR-RXN
NAD + 11beta-hydroxydihydrotestosterone <=> NADH + H+ + 11beta-hydroxy-5alpha-androstanedione
  unnamed reaction, rxn58525; dG'0 2.2 +/- 0.4 kcal/mol (eQuilibrator); MetaCyc RXN-22022
ATP + L-Glutamate + Protein-alpha-L-Glutamates <=> ADP + Phosphate + H+ + a  [tubulin]-(gamma-(poly-alpha-L-glutamyl)-L-glutamyl)-L-glutamate
  unnamed reaction, rxn58526; MetaCyc RXN-20883; not balanced as written (MI:C:10/H:12/N:2/O:6/R:1|CI:-1)
O2 + 4 Hemigossypol => 2 H2O + 2 Gossypol
  unnamed reaction, rxn58527; MetaCyc RXN-9048
aldehydo-N-glycolylneuraminate <=> N-glycolyl-beta-neuraminate
  unnamed reaction, rxn58528; dG'0 -0.5 +/- 0.4 kcal/mol (eQuilibrator); MetaCyc RXN-22512
H2O + resolvin D5 => 2 GSH + (7S,17S)-HHpDHA
  unnamed reaction, rxn58530; MetaCyc RXN-23028; not balanced as written (MI:C:-20/H:-30/N:-6/O:-12/S:-2|CI:2)
2 O2 + 2 2-Oxoglutarate + a (3R)-3-[(carboxylmethyl)amino]fatty acid <=> 2 H2O + 3 CO2 + 2 Succinate + a (3R)-3-isocyanyl-fatty acid
  unnamed reaction, rxn58531; MetaCyc RXN-22675
O2 + Reduced flavin + N-geranyl-L-glutamate <=> H2O + H+ + Flavin + N-(8'-hydroxygeranyl)-L-glutamate
  unnamed reaction, rxn58532; MetaCyc RXN-20902
Isobutyryl-CoA + sucrose-3-lauroyl-4-isovalerate <=> CoA + sucrose 3-lauroyl-4-isovaleroyl-3'-isobutyrate
  sucrose 3-lauroyl-4-isovaleroyl-3'-isobutyryltransferase, rxn58534; dG'0 0.2 +/- 0.6 kcal/mol (eQuilibrator); MetaCyc RXN18C3-49